Peptidyl-diphthamide biosynthesis in Coccidioides immitis (strain RS) (Valley fever fungus)

Class: Protein modification

Member: NADH-cytochrome b5 reductase 1, gene CBR1, UniProt Q1DWN4, EC 1.6.2.2
  2 Fe(III)-[cytochrome b5] + NADH = 2 Fe(II)-[cytochrome b5] + NAD(+) + H(+) [RHEA:46680]
  2 Fe(3+)-[Dph3] + NADH => 2 Fe(2+)-[Dph3] + NAD(+) + H(+) [RHEA:71231]
  Cofactors: FAD
  Location: Mitochondrion outer membrane; Single-pass membrane protein
  Function: NADH-dependent reductase for DPH3 and cytochrome b5. Required for the first step of diphthamide biosynthesis, a post-translational modification of histidine which occurs in elongation factor 2. DPH1 and DPH2 transfer a 3-amino-3-carboxypropyl (ACP) group from S-adenosyl-L-methionine (SAM) to a histidine residue, the reaction is assisted by a reduction system comprising DPH3 and a NADH-dependent reductase, predominantly CBR1. By reducing DPH3, also involved in the formation of the tRNA wobble base modification mcm5s 2U (5-methoxycarbonylmethyl-2-thiouridine), mediated by the elongator complex. The cytochrome b5/NADH cytochrome b5 reductase electron transfer system supports the catalytic activity of several sterol biosynthetic enzymes.
  Evidence for the pathway: by similarity
